MNXR119410: sanguinarine reductase

Reaction: NAD(P) (MNXM137) + dihydrochelirubine (MNXM1555) = NAD(P)H (MNXM162231) + chelirubine (MNXM4518)
Not balanced or not checked.
Compounds:
- NAD(P) (MNXM137; metacycM:NAD-P-OR-NOP), C21H25N7O14P2*, charge -1, SMILES [*]O[C@@H]1[C@H](O)[C@@H](COP(=O)([O-])OP(=O)([O-])OC[C@H]2O[C@@H]([N+]3=CC=CC(C(N)=O)=C3)[C@H](O)[C@@H]2O)O[C@H]1N1C=NC2=C(N)N=CN=C21
- dihydrochelirubine (MNXM1555; chebi:17789), C21H17NO5, charge 0, SMILES COC1=CC2=C(OCO2)C2=C1C1=C(C3=C(C=C1)C=C1OCOC1=C3)N(C)C2
- NAD(P)H (MNXM162231; metacycM:NADH-P-OR-NOP), C21H26N7O14P2*, charge -2, SMILES [*]O[C@@H]1[C@H](O)[C@@H](COP(=O)([O-])OP(=O)([O-])OC[C@H]2O[C@@H](N3C=CCC(C(N)=O)=C3)[C@H](O)[C@@H]2O)O[C@H]1N1C=NC2=C1N=CN=C2N
- chelirubine (MNXM4518; chebi:17031), C21H16NO5, charge 1, SMILES COC1=CC2=C(OCO2)C2=C1C1=CC=C3C=C4OCOC4=CC3=C1[N+](C)=C2
EC numbers: 1.3.1.107 (sanguinarine reductase)

The same reaction in each source database:
- MetaCyc RXN-15514: dihydrochelirubine + NAD(P)+ <= chelirubine + NAD(P)H
- ModelSEED rxn42789: Dihydrochelirubine + NAD-P-OR-NOP = Chelirubine + NADH-P-OR-NOP
